Cirbp (MGI:MGI:893588)
Organism: Mus musculus
Type: Gene Ontology causal activity model

Annotated activities:
- Cirbp has RNA binding [direct assay: PMID 9151692]
- Cirbp acts causally upstream of or within negative regulation of cell growth [mutant phenotype: PMID 9151692]
- Cirbp acts causally upstream of or within cellular response to cold [direct assay: PMID 9151692]
- Cirbp acts causally upstream of or within regulation of cell cycle G1/S phase transition [direct assay: PMID 9151692]
- Cirbp has poly(U) RNA binding [direct assay: PMID 9151692]
Other statements:
- Cirbp (located in nucleoplasm) [direct assay: PMID 9151692]